MNXR121040: tert-butanol monooxygenase

Reaction: propane-1,2-diol + NADP(+) + H2O = H(+) + propan-2-ol + O2 + NADPH
Mass and charge balanced.
Compounds:
- propane-1,2-diol (MNXM1364595; chebi:16997), C3H8O2, charge 0, SMILES CC(O)CO
- NADP(+) (MNXM5; chebi:58349), C21H25N7O17P3, charge -3, SMILES NC(=O)C1=CC=C[N+]([C@@H]2O[C@H](COP(=O)([O-])OP(=O)([O-])OC[C@H]3O[C@@H](N4C=NC5=C4N=CN=C5N)[C@H](OP(=O)([O-])[O-])[C@@H]3O)[C@@H](O)[C@H]2O)=C1
- H2O (WATER; mnx:WATER), H2O, charge 0, SMILES [H]O[H]
- H(+) (MNXM1; mnx:PROTON), H, charge 1, SMILES [H+]
- propan-2-ol (MNXM3085; chebi:17824), C3H8O, charge 0, SMILES CC(C)O
- O2 (MNXM735438; chebi:15379), O2, charge 0, SMILES O=O
- NADPH (MNXM738702; chebi:57783), C21H26N7O17P3, charge -4, SMILES NC(=O)C1=CN([C@@H]2O[C@H](COP(=O)([O-])OP(=O)([O-])OC[C@H]3O[C@@H](N4C=NC5=C4N=CN=C5N)[C@H](OP(=O)([O-])[O-])[C@@H]3O)[C@@H](O)[C@H]2O)C=CC1
EC numbers: 1.14.13.229 (tert-butanol monooxygenase)

The same reaction in each source database:
- MetaCyc RXN-17620: propan-2-ol + dioxygen + NADPH + H+ => propane-1,2-diol + NADP+ + H2O
- ModelSEED rxn44042: NADPH + O2 + H+ + 2-Propanol = H2O + NADP + 1,2-Propanediol
